MNXR159512: reaction in the MetaNetX namespace

Reaction: (S)-3-Hydroxytetradecanoyl-CoA (MNXM1093328) + NAD(+) (MNXM8) = 3-oxo-myristoyl-coa (MNXM1093502) + NADH (MNXM10)
Not balanced or not checked.

The same reaction in each source database:
- BiGG M3R: Nicotinamide adenine dinucleotide - reduced + 3-oxo-myristoyl-coa = H+ + Nicotinamide adenine dinucleotide + (S)-3-Hydroxytetradecanoyl-CoA
